GOT1 (glutamic-oxaloacetic transaminase 1, soluble (aspartate aminotransferase 1))
Signalling relations curated in SPIKE. Organism: Homo sapiens.

Interacts with: TNIK (Y2H) [PMID 17145710]; HLA-B (Y2H) [PMID 17145710]; TMEM120A (Y2H) [PMID 16169070]